AmgS (amgS, PA5199)

Organism: Pseudomonas aeruginosa PAO1
Location: Cytoplasmic Membrane
General function: phosphorelay signal transduction system, phosphorylation, signal transduction
Specific function: transferase activity, transferring phosphorus-containing groups, phosphorelay sensor kinase activity, signal transducer activity